rabep1 (ZFIN:ZDB-GENE-060526-165)
GO-CAM causal activity model. Organism: Danio rerio.

Annotated activities:
- rabep1 acts causally upstream of or within cilium assembly [genetic interaction: PMID 18364699]